A KEGG BRITE hierarchy (part 1 of 2)

Ubiquitins and ubiquitin-like proteins
Ubiquitins
  K08770 UBB_C; ubiquitin B/C
  K02927 RP-L40e, RPL40, UBA52; ubiquitin-large subunit ribosomal protein L40e
  K02977 RP-S27Ae, RPS27A, UBA80; ubiquitin-small subunit ribosomal protein S27Ae
Ubiquitin-like proteins (UBLs)
  K12157 UBD, FAT10; ubiquitin D
  K12158 NEDD8; ubiquitin-like protein Nedd8
  K02983 RP-S30e, RPS30; small subunit ribosomal protein S30e
  K12159 ISG15; ubiquitin cross-reactive protein
  K12160 SUMO, SMT3; small ubiquitin-related modifier
  K08341 GABARAP, ATG8, LC3; GABA(A) receptor-associated protein
  K08336 ATG12; ubiquitin-like protein ATG12
  K12161 URM1; ubiquitin related modifier 1
  K12162 UFM1; ubiquitin-fold modifier 1
  K28515 UBL3, MUB; membrane-anchored ubiquitin-fold protein
  K12163 ZFAND4, ANUBL1; AN1-type zinc finger protein 4
  K13570 pup; prokaryotic ubiquitin-like protein Pup

Ubiquitin-activating enzymes (E1)
Ubiquitin activating enzyme
  K03178 UBE1, UBA1; ubiquitin-activating enzyme E1 [EC:6.2.1.45]
UBL-activating enzymes
  K10684 UBLE1A, SAE1; ubiquitin-like 1-activating enzyme E1 A [EC:6.2.1.45]
  K10685 UBLE1B, SAE2, UBA2; ubiquitin-like 1-activating enzyme E1 B [EC:6.2.1.45]
  K10686 UBA3, UBE1C; NEDD8-activating enzyme E1 [EC:6.2.1.64]
  K04532 NAE1, APPBP1; NEDD8-activating enzyme E1 regulatory subunit
  K11996 MOCS3, UBA4; adenylyltransferase and sulfurtransferase [EC:2.7.7.80 2.8.1.11]
  K12164 UBA5, UBE1DC1; ubiquitin-like modifier-activating enzyme 5
  K10698 UBE1L, UBA7; ubiquitin-activating enzyme E1-like [EC:6.2.1.45]
  K10699 UBE1L2, UBA6; ubiquitin-activating enzyme E1-like protein 2 [EC:6.2.1.45]
  K08337 ATG7; ubiquitin-like modifier-activating enzyme ATG7

Ubiquitin-conjugating enzymes (E2)
Ubiquitin-conjugating enzymes
  K10573 UBE2A, UBC2, RAD6A; ubiquitin-conjugating enzyme E2 A [EC:2.3.2.23]
  K10574 UBE2B, RAD6B; ubiquitin-conjugating enzyme E2 B [EC:2.3.2.23]
  K06688 UBE2C, UBC11; ubiquitin-conjugating enzyme E2 C [EC:2.3.2.23]
  K06689 UBE2D, UBC4, UBC5; ubiquitin-conjugating enzyme E2 D [EC:2.3.2.23]
  K20217 UBE2E; ubiquitin-conjugating enzyme E2 E [EC:2.3.2.23]
  K10575 UBE2G1, UBC7; ubiquitin-conjugating enzyme E2 G1 [EC:2.3.2.23]
  K04555 UBE2G2, UBC7; ubiquitin-conjugating enzyme E2 G2 [EC:2.3.2.23]
  K10576 UBE2H, UBC8; ubiquitin-conjugating enzyme E2 H [EC:2.3.2.23]
  K10578 UBE2J1, NCUBE1, UBC6; ubiquitin-conjugating enzyme E2 J1 [EC:2.3.2.23]
  K04554 UBE2J2, NCUBE2, UBC6; ubiquitin-conjugating enzyme E2 J2 [EC:2.3.2.23]
  K04649 UBE2K, HIP2, UBC1; ubiquitin-conjugating enzyme (huntingtin interacting protein 2) [EC:2.3.2.23]
  K04552 UBE2L3, UBCH7; ubiquitin-conjugating enzyme E2 L3 [EC:2.3.2.23]
  K04553 UBE2L6, UBCH8; ubiquitin/ISG15-conjugating enzyme E2 L6 [EC:2.3.2.23]
  K10580 UBE2N, BLU, UBC13; ubiquitin-conjugating enzyme E2 N [EC:2.3.2.23]
  K10581 UBE2O; ubiquitin-conjugating enzyme E2 O [EC:2.3.2.24]
  K10582 UBE2Q; ubiquitin-conjugating enzyme E2 Q [EC:2.3.2.23]
  K02207 UBE2R, UBC3, CDC34; ubiquitin-conjugating enzyme E2 R [EC:2.3.2.23]
  K10583 UBE2S, E2EPF; ubiquitin-conjugating enzyme E2 S [EC:2.3.2.23]
  K13960 UBE2T, HSPC150; ubiquitin-conjugating enzyme E2 T [EC:2.3.2.23]
  K10584 UBE2U; ubiquitin-conjugating enzyme E2 U [EC:2.3.2.23]
  K10688 UBE2W, UBC16; ubiquitin-conjugating enzyme E2 W [EC:2.3.2.23 2.3.2.25]
  K10585 UBE2Z; ubiquitin-conjugating enzyme E2 Z [EC:2.3.2.23]
  K10586 BIRC6, BRUCE; baculoviral IAP repeat-containing protein 6 (apollon) [EC:2.3.2.23]
  K10689 PEX4; peroxin-4 [EC:2.3.2.23]
UBL-conjugating enzymes
  K10577 UBE2I, UBC9; ubiquitin-conjugating enzyme E2 I
  K10687 UBE2F; ubiquitin-conjugating enzyme E2 F [EC:2.3.2.34]
  K10579 UBE2M, UBC12; ubiquitin-conjugating enzyme E2 M [EC:2.3.2.34]
  K04553 UBE2L6, UBCH8; ubiquitin/ISG15-conjugating enzyme E2 L6 [EC:2.3.2.23]
  K08343 ATG3; ubiquitin-like-conjugating enzyme ATG3
  K08338 ATG10; ubiquitin-like-conjugating enzyme ATG10
  K17888 ATG10L, ATG10; ubiquitin-like-conjugating enzyme ATG10
  K12165 UFC1; ufm1-conjugating enzyme 1

Ubiquitin ligases (E3)
HECT type E3
  K10587 UBE3A, E6AP; ubiquitin-protein ligase E3 A [EC:2.3.2.26]
  K10588 UBE3B; ubiquitin-protein ligase E3 B [EC:2.3.2.26]
  K10589 UBE3C; ubiquitin-protein ligase E3 C [EC:2.3.2.26]
  K20803 UBE3D; ubiquitin-protein ligase E3 D [EC:2.3.2.26]
  K04678 SMURF; E3 ubiquitin ligase SMURF1/2 [EC:2.3.2.26]
  K05632 ITCH, AIP4; E3 ubiquitin-protein ligase Itchy [EC:2.3.2.26]
  K05633 WWP1, AIP5; NEDD4-like E3 ubiquitin-protein ligase WWP1 [EC:2.3.2.26]
  K05630 WWP2, AIP2; NEDD4-like E3 ubiquitin-protein ligase WWP2 [EC:2.3.2.26]
  K10590 TRIP12; E3 ubiquitin-protein ligase TRIP12 [EC:2.3.2.26]
  K10591 NEDD4, RSP5; E3 ubiquitin-protein ligase NEDD4 [EC:2.3.2.26]
  K13305 NEDD4L; E3 ubiquitin-protein ligase NEDD4-like [EC:2.3.2.26]
  K10592 HUWE1, MULE, ARF-BP1, TOM1; E3 ubiquitin-protein ligase HUWE1 [EC:2.3.2.26]
  K22370 AREL1; apoptosis-resistant E3 ubiquitin protein ligase 1 [EC:2.3.2.26]
  K10593 EDD1, UBR5; E3 ubiquitin-protein ligase EDD1 [EC:2.3.2.26]
  K22371 G2H3; G2/M phase-specific E3 ubiquitin-protein ligase [EC:2.3.2.26]
  K10594 HERC1; E3 ubiquitin-protein ligase HERC1 [EC:2.3.2.26]
  K10595 HERC2; E3 ubiquitin-protein ligase HERC2 [EC:2.3.2.26]
  K10614 HERC3; E3 ubiquitin-protein ligase HERC3 [EC:2.3.2.26]
  K10615 HERC4; E3 ubiquitin-protein ligase HERC4 [EC:2.3.2.26]
  K12166 HACE1; E3 ubiquitin-protein ligase HACE1 [EC:2.3.2.26]
  K12167 HECW1; E3 ubiquitin-protein ligase HECW1 [EC:2.3.2.26]
  K12168 HECW2; E3 ubiquitin-protein ligase HECW2 [EC:2.3.2.26]
  K12231 HECTD1; E3 ubiquitin-protein ligase HECTD1 [EC:2.3.2.26]
  K12232 HECTD2; E3 ubiquitin-protein ligase HECTD2 [EC:2.3.2.26]
  K12233 HECTD3; E3 ubiquitin-protein ligase HECTD3 [EC:2.3.2.26]
  K17849 HECTD4; E3 ubiquitin-protein ligase HECTD4 [EC:2.3.2.26]
  K03874 HECT; other hect domain ubiquitin protein ligase E3 [EC:2.3.2.26]
  HECT type E3 associated proteins
    K25839 NDFIP; NEDD4 family-interacting protein
    K26473 N4BP3; NEDD4-binding protein 3
    K27699 HAPSTR1; HUWE1-associated protein modifying stress responses 1
    K27700 HAPSTR2; HUWE1-associated protein modifying stress responses 2
U-box type E3
  K10596 UBE4A; ubiquitin conjugation factor E4 A [EC:2.3.2.27]
  K10597 UBE4B, UFD2; ubiquitin conjugation factor E4 B [EC:2.3.2.27]
  K09561 STUB1, CHIP; STIP1 homology and U-box containing protein 1 [EC:2.3.2.27]
  K10598 PPIL2, CYC4, CHP60; peptidyl-prolyl cis-trans isomerase-like 2 [EC:5.2.1.8]
  K10599 PRPF19, PRP19; pre-mRNA-processing factor 19 [EC:2.3.2.27]
  K10624 RBBP6; E3 ubiquitin-protein ligase RBBP6 [EC:2.3.2.27]
  K10600 UBOX5, UIP5; U-box domain-containing protein 5 [EC:2.3.2.27]
  K27970 PUB2S; U-box gene family group I [EC:2.3.2.27]
  K27628 PUB12_13_14; U-box domain-containing protein 12/13/14 [EC:2.3.2.27]
  K28412 PUB42_43_44; U-box domain-containing protein 42/43/44 [EC:2.3.2.27]
  K28593 RFI2; E3 ubiquitin-protein ligase RFI2 and related proteins [EC:2.3.2.27]
Single Ring-finger type E3
  BRE1 proteins
    K10696 BRE1; E3 ubiquitin-protein ligase BRE1 [EC:2.3.2.27]
  CBL proteins
    K04707 CBL; E3 ubiquitin-protein ligase CBL [EC:2.3.2.27]
    K22517 CBLB; E3 ubiquitin-protein ligase CBL-B [EC:2.3.2.27]
    K22518 CBLC; E3 ubiquitin-protein ligase CBL-C [EC:2.3.2.27]
  SINA (Seven in absentia) proteins
    K04506 SIAH1; E3 ubiquitin-protein ligase SIAH1 [EC:2.3.2.27]
    K08742 SIAH2; E3 ubiquitin-protein ligase SIAH2 [EC:2.3.2.27]
  Ligand of Numb proteins
    K10692 LNX1_2; ligand of Numb protein X 1/2 [EC:2.3.2.27]
    K15682 PDZRN3_4, LNX3_4; ligand of Numb protein X 3/4 [EC:2.3.2.27]
  March proteins
    K10656 MARCH1_8; E3 ubiquitin-protein ligase MARCH1/8 [EC:2.3.2.27]
    K10657 MARCH2_3; E3 ubiquitin-protein ligase MARCH2/3 [EC:2.3.2.27]
    K10658 MARCH3; E3 ubiquitin-protein ligase MARCH3 [EC:2.3.2.27]
    K10659 MARCH4_9_11; E3 ubiquitin-protein ligase MARCH4/9/11 [EC:2.3.2.27]
    K10660 MARCH5; E3 ubiquitin-protein ligase MARCH5 [EC:2.3.2.27]
    K10661 MARCH6, DOA10; E3 ubiquitin-protein ligase MARCH6 [EC:2.3.2.27]
    K10662 MARCH7, AXOT; E3 ubiquitin-protein ligase MARCH7 [EC:2.3.2.27]
    K10665 MARCH10; E3 ubiquitin-protein ligase MARCH10 [EC:2.3.2.27]
  MDM2/MDM4 proteins
    K06643 MDM2; E3 ubiquitin-protein ligase Mdm2 [EC:2.3.2.27]
    K10127 MDM4, MDMX; protein Mdm4
  NFX1 proteins
    K12236 NFX1; transcriptional repressor NF-X1
    K15683 NFXL1, OZFP; NF-X1-type zinc finger protein NFXL1
  Pellino proteins
    K11964 PELI; pellino [EC:2.3.2.27]
  Peripheral membrane proteins
    K13346 PEX10; peroxin-10 [EC:2.3.2.27]
    K13345 PEX12, PAF3; peroxin-12
    K06664 PEX2, PXMP3; peroxin-2 [EC:2.3.2.27 2.3.2.36]
  RBR proteins
    K04556 PARK2; parkin [EC:2.3.2.31]
    K11967 ANKIB1; ankyrin repeat and IBR domain-containing protein 1 [EC:2.3.2.31]
    K11968 ARIH1; ariadne-1 [EC:2.3.2.31]
    K11969 ARIH2; ariadne-2 [EC:2.3.2.31]
    K10630 RBCK1, HOIL1; RanBP-type and C3HC4-type zinc finger-containing protein 1 [EC:2.3.2.31]
    K11971 RNF14, ARA54; E3 ubiquitin-protein ligase RNF14 [EC:2.3.2.31]
    K11972 RNF19A; E3 ubiquitin-protein ligase RNF19A [EC:2.3.2.31]
    K11973 RNF19B; E3 ubiquitin-protein ligase RNF19B [EC:2.3.2.31]
    K11974 RNF31, HOIP; E3 ubiquitin-protein ligase RNF31 [EC:2.3.2.31]
    K20804 RNF34; E3 ubiquitin-protein ligase RNF34 [EC:2.3.2.31]
    K11975 RNF144; E3 ubiquitin-protein ligase RNF144 [EC:2.3.2.31]
    K20779 RNF168; E3 ubiquitin-protein ligase RNF168 [EC:2.3.2.31]
    K20805 RNF169; E3 ubiquitin-protein ligase RNF169 [EC:2.3.2.31]
    K22157 RNF183; E3 ubiquitin-protein ligase RNF183 [EC:2.3.2.31]
    K11976 RNF216, TRIAD3; E3 ubiquitin-protein ligase RNF216 [EC:2.3.2.31]
    K11977 RNF217, IBRDC1; E3 ubiquitin-protein ligase RNF217 [EC:2.3.2.31]
  TRAF proteins
    K03173 TRAF2; TNF receptor-associated factor 2 [EC:2.3.2.27]
    K09849 TRAF5; TNF receptor-associated factor 5
    K03175 TRAF6; TNF receptor-associated factor 6 [EC:2.3.2.27]
    K10646 TRAF7, RFWD1; E3 ubiquitin-protein ligase TRAF7 [EC:2.3.2.27]
  TRIM/RBCC proteins
    K10647 TRIM1, MID2; midline 2 [EC:2.3.2.27]
    K11997 TRIM2_3; tripartite motif-containing protein 2/3
    K11998 TRIM4; tripartite motif-containing protein 4 [EC:2.3.2.27]
    K10648 TRIM5; tripartite motif-containing protein 5 [EC:2.3.2.27]
    K11999 TRIM6_22_34; tripartite motif-containing protein 6/22/34
    K12000 TRIM7; tripartite motif-containing protein 7
    K12001 TRIM8; tripartite motif-containing protein 8 [EC:2.3.2.27]
    K10649 TRIM9_67; tripartite motif-containing protein 9/67
    K12002 TRIM10; tripartite motif-containing protein 10
    K10650 TRIM11; tripartite motif-containing protein 11 [EC:2.3.2.27]
    K12003 TRIM13; tripartite motif-containing protein 13 [EC:2.3.2.27]
    K12004 TRIM14; tripartite motif-containing protein 14
    K12005 TRIM15; tripartite motif-containing protein 15
    K12006 TRIM16; tripartite motif-containing protein 16 [EC:2.3.2.27]
    K12007 TRIM17; tripartite motif-containing protein 17 [EC:2.3.2.27]
    K08285 TRIM18, MID1; midline 1 [EC:2.3.2.27]
    K10651 TRIM21, SSA1; tripartite motif-containing protein 21 [EC:2.3.2.27]
    K07963 TRIM23, ARFD1; tripartite motif-containing protein 23 [EC:2.3.2.27]
    K08881 TRIM24, TIF1A; tripartite motif-containing protein 24 [EC:2.3.2.27]
    K10652 TRIM25, EFP; tripartite motif-containing protein 25 [EC:2.3.2.27]
    K12008 TRIM26; tripartite motif-containing protein 26
    K12009 TRIM27, RFP; tripartite motif-containing protein 27 [EC:2.3.2.27]
    K08882 TRIM28, TIF1B; tripartite motif-containing protein 28 [EC:2.3.2.27]
    K12010 TRIM29, ATDC; tripartite motif-containing protein 29
    K12011 TRIM31; tripartite motif-containing protein 31 [EC:2.3.2.27]
    K10607 TRIM32, HT2A; tripartite motif-containing protein 32 [EC:2.3.2.27]
    K08883 TRIM33, TIF1G; tripartite motif-containing protein 33 [EC:2.3.2.27]
    K12012 TRIM35; tripartite motif-containing protein 35
    K12013 TRIM36; tripartite motif-containing protein 36 [EC:2.3.2.27]
    K10608 TRIM37, MUL; tripartite motif-containing protein 37 [EC:2.3.2.27]
    K12014 TRIM38; tripartite motif-containing protein 38 [EC:2.3.2.27]
    K12015 TRIM39, BTR; tripartite motif-containing protein 39 / bloodthirsty-related gene family protein [EC:2.3.2.27]
    K12016 TRIM40; tripartite motif-containing protein 40
    K12017 TRIM41; tripartite motif-containing protein 41 [EC:2.3.2.27]
    K12018 TRIM42; tripartite motif-containing protein 42
    K12019 TRIM43S; tripartite motif-containing protein 43/48/49/64/77
    K12020 TRIM44; tripartite motif-containing protein 44
    K12021 TRIM45; tripartite motif-containing protein 45
    K12022 TRIM46; tripartite motif-containing protein 46
    K12023 TRIM47; tripartite motif-containing protein 47
    K12024 TRIM50_73_74; tripartite motif-containing protein 50/73/74
    K12025 TRIM52; tripartite motif-containing protein 52
    K10653 TRIM54, MURF3; tripartite motif-containing protein 54
    K10654 TRIM55, MURF2; tripartite motif-containing protein 55
    K12026 TRIM56; tripartite motif-containing protein 56 [EC:2.3.2.27]
    K12027 TRIM58; tripartite motif-containing protein 58 [EC:2.3.2.27]
    K12028 TRIM59; tripartite motif-containing protein 59
    K12029 TRIM60_61; tripartite motif-containing protein 60/61
    K12030 TRIM62; tripartite motif-containing protein 62 [EC:2.3.2.27]
    K10655 TRIM63, MURF1; tripartite motif-containing protein 63 [EC:2.3.2.27]
    K12031 TRIM65; tripartite motif-containing protein 65
    K12032 TRIM66; tripartite motif-containing protein 66
    K12033 TRIM68; tripartite motif-containing protein 68 [EC:2.3.2.27]
    K12034 TRIM69; tripartite motif-containing protein 69 [EC:2.3.2.27]
    K12035 TRIM71; tripartite motif-containing protein 71 [EC:2.3.2.27]
    K12036 TRIM72; tripartite motif-containing protein 72
    K12037 TRIM75; tripartite motif-containing protein 75
    K28076 FTR; finTRIM family protein
  UBR box proteins
    K10625 UBR1; E3 ubiquitin-protein ligase UBR1 [EC:2.3.2.27]
    K10626 UBR2; E3 ubiquitin-protein ligase UBR2 [EC:2.3.2.27]
    K11978 UBR3; E3 ubiquitin-protein ligase UBR3 [EC:2.3.2.27]
    K10691 UBR4, ZUBR1; E3 ubiquitin-protein ligase UBR4 [EC:2.3.2.27]
    K11979 UBR7; E3 ubiquitin-protein ligase UBR7 [EC:2.3.2.27]
  ATL proteins
    K10663 ATL4; E3 ubiquitin-protein ligase ATL4 [EC:2.3.2.27]
    K10664 ATL6S; E3 ubiquitin-protein ligase ATL6/9/15/31/42/55 [EC:2.3.2.27]
    K19037 ATL23; E3 ubiquitin-protein ligase ATL23 [EC:2.3.2.27]
    K19038 ATL41; E3 ubiquitin-protein ligase ATL41 [EC:2.3.2.27]
    K19039 ATL7_58_59; E3 ubiquitin-protein ligase ATL7/58/59 [EC:2.3.2.27]
    K19040 ATL76S; E3 ubiquitin-protein ligase ATL10/75/76/77/78 [EC:2.3.2.27]
  Other single Ring-finger type E3
    K10636 AMFR, GP78; E3 ubiquitin-protein ligase AMFR [EC:2.3.2.36]
    K10603 AIRE; autoimmune regulator
    K15684 BFAR; bifunctional apoptosis regulator
    K16060 BIRC2_3; baculoviral IAP repeat-containing protein 2/3
    K04725 XIAP, BIRC4; E3 ubiquitin-protein ligase XIAP [EC:2.3.2.27]
    K16061 BIRC7_8; baculoviral IAP repeat-containing protein 7/8
    K10632 BRAP; BRCA1-associated protein [EC:2.3.2.27]
    K10605 BRCA1; breast cancer type 1 susceptibility protein [EC:2.3.2.27]
    K15685 CBLL1; E3 ubiquitin-protein ligase Hakai [EC:2.3.2.27]
    K10639 CCNB1IP1, HEI10; E3 ubiquitin-protein ligase CCNP1IP1 [EC:2.3.2.27]
    K10644 CHFR; E3 ubiquitin-protein ligase CHFR [EC:2.3.2.27]
    K10643 CNOT4, NOT4, MOT2; CCR4-NOT transcription complex subunit 4 [EC:2.3.2.27]
    K22375 DCST1; E3 ubiquitin-protein ligase DCST1 [EC:2.3.2.27]
    K06058 DTX; deltex [EC:2.3.2.27]
    K10642 DZIP3; E3 ubiquitin-protein ligase DZIP3 [EC:2.3.2.27]
    K10606 FANCL, PHF9; E3 ubiquitin-protein ligase FANCL [EC:2.3.2.27]
    K22376 KCMF1, FIGC; E3 ubiquitin-protein ligase KCMF1 [EC:2.3.2.27]
    K10641 LRSAM1; E3 ubiquitin-protein ligase LRSAM1 [EC:2.3.2.27]
    K22377 LTN1; E3 ubiquitin-protein ligase listerin [EC:2.3.2.27]
    K04416 MAP3K1, MEKK1; mitogen-activated protein kinase kinase kinase 1 [EC:2.7.11.25]
    K15686 MEX3, RKHD; RNA-binding protein MEX3 [EC:2.3.2.27]
    K10604 MGRN1; E3 ubiquitin-protein ligase MGRN1 [EC:2.3.2.27]
    K10645 MIB; E3 ubiquitin-protein ligase mind-bomb [EC:2.3.2.27]
    K15687 MKRN; E3 ubiquitin-protein ligase makorin [EC:2.3.2.27]
    K15688 MUL1; E3 ubiquitin-protein ligase MUL1 [EC:2.3.2.27]
    K10693 MYCBP2, PAM; RCR-type E3 ubiquitin transferase [EC:2.3.2.33]
    K10637 MYLIP, MIR; E3 ubiquitin-protein ligase MYLIP [EC:2.3.2.27]
    K01931 NEUR; protein neuralized [EC:2.3.2.27]
    K15689 NEURL3, LINCR; E3 ubiquitin-protein ligase NEURL3 [EC:2.3.2.27]
    K10602 NHLRC1; E3 ubiquitin-protein ligase NHLRC1 [EC:2.3.2.27]
    K24091 OBI1; ORC ubiquitin ligase 1 [EC:2.3.2.27]
    K10633 PJA1; E3 ubiquitin-protein ligase Praja1 [EC:2.3.2.27]
    K10634 PJA2; E3 ubiquitin-protein ligase Praja2 [EC:2.3.2.27]
    K10627 RAD18; E3 ubiquitin-protein ligase RAD18 [EC:2.3.2.27]
    K10628 RAG1; V(D)J recombination-activating protein 1 [EC:2.3.2.27]
    K10144 RCHY1, PIRH2; RING finger and CHY zinc finger domain-containing protein 1 [EC:2.3.2.27]
    K15690 RC3H; RING finger and CCCH-type zinc finger domain-containing protein
    K10143 RFWD2, COP1; E3 ubiquitin-protein ligase RFWD2 [EC:2.3.2.27]
    K15691 RFWD3; E3 ubiquitin-protein ligase RFWD3 [EC:2.3.2.27]
    K10695 RNF1_2; E3 ubiquitin-protein ligase RNF1/2 [EC:2.3.2.27]
    K22651 RNF4; E3 ubiquitin-protein ligase RNF4 [EC:2.3.2.27]
    K10666 RNF5_185; E3 ubiquitin-protein ligase RNF5/185 [EC:2.3.2.27]
    K22753 RNF6; E3 ubiquitin-protein ligase RNF6 [EC:2.3.2.27]
    K10667 RNF8; E3 ubiquitin-protein ligase RNF8 [EC:2.3.2.27]
    K26979 RNF10; E3 ubiquitin-protein ligase RNF10 [EC:2.3.2.27]
    K11980 RNF11; E3 ubiquitin-protein ligase RNF11
    K16271 RLIM, RNF12; E3 ubiquitin-protein ligase RLIM [EC:2.3.2.27]
    K15692 RNF13, RZF; E3 ubiquitin-protein ligase RNF13 [EC:2.3.2.27]
    K10640 RNF25, AO7; E3 ubiquitin-protein ligase RNF25 [EC:2.3.2.27]
    K15693 RNF26; E3 ubiquitin-protein ligase RNF26 [EC:2.3.2.27]
    K19041 RNF38_44; E3 ubiquitin-protein ligase RNF38/44 [EC:2.3.2.27]
    K11981 RNF41, NRDP1; E3 ubiquitin-protein ligase NRDP1 [EC:2.3.2.27]
    K15694 RNF43; E3 ubiquitin-protein ligase RNF43 [EC:2.3.2.27]
    K15695 RNF103, KF1; E3 ubiquitin-protein ligase RNF103 [EC:2.3.2.27]
    K10635 RNF111; E3 ubiquitin-protein ligase Arkadia [EC:2.3.2.27]
    K25173 RNF112; E3 ubiquitin-protein ligase RNF112 [EC:2.3.2.27]
    K15696 RNF113B; RING finger protein 113B
    K15697 RNF114; E3 ubiquitin-protein ligase RNF114 [EC:2.3.2.27]
    K11982 RNF115_126; E3 ubiquitin-protein ligase RNF115/126 [EC:2.3.2.27]
    K15698 RNF121_175; RING finger protein 121/175
    K15699 RNF122; RING finger protein 122
    K12169 KPC1, RNF123; Kip1 ubiquitination-promoting complex protein 1 [EC:2.3.2.27]
    K12170 RNF125; E3 ubiquitin-protein ligase RNF125 [EC:2.3.2.27]
    K10629 RNF128, GRAIL; E3 ubiquitin-protein ligase RNF128 [EC:2.3.2.27]
    K15701 RNF130, GOLIATH; E3 ubiquitin-protein ligase RNF130 [EC:2.3.2.27]
    K15702 RNF133; E3 ubiquitin-protein ligase RNF133 [EC:2.3.2.27]
    K16272 RNF135; E3 ubiquitin-protein ligase RNF135 [EC:2.3.2.27]
    K10668 RNF138; E3 ubiquitin-protein ligase RNF138 [EC:2.3.2.27]
    K15703 RNF139, TRC8; E3 ubiquitin-protein ligase RNF139 [EC:2.3.2.27]
    K23789 RNF145; E3 ubiquitin-protein ligase RNF145 [EC:2.3.2.27]
    K15700 RNF146; E3 ubiquitin-protein ligase RNF146 [EC:2.3.2.27]
    K15704 RNF149; E3 ubiquitin-protein ligase RNF149 [EC:2.3.2.27]
    K15705 RNF152; E3 ubiquitin-protein ligase RNF152 [EC:2.3.2.27]
    K25192 RNF157; E3 ubiquitin-protein ligase RNF157 [EC:2.3.2.27]
    K17821 RNF165; E3 ubiquitin-protein ligase RNF165 [EC:2.3.2.27]
    K17044 RNF166; E3 ubiquitin-protein ligase RNF166 [EC:2.3.2.27]
    K15706 RNF167; E3 ubiquitin-protein ligase RNF167 [EC:2.3.2.27]
    K15707 RNF170; E3 ubiquitin-protein ligase RNF170 [EC:2.3.2.27]
    K15708 RNF180; E3 ubiquitin-protein ligase RNF180 [EC:2.3.2.27]
    K22378 RNF181; E3 ubiquitin-protein ligase RNF181 [EC:2.3.2.27]
    K11983 RNF182; E3 ubiquitin-protein ligase RNF182 [EC:2.3.2.27]
    K25214 RNF186; E3 ubiquitin-protein ligase RNF186 [EC:2.3.2.27]
    K15709 RNF187; E3 ubiquitin-protein ligase RNF187 [EC:2.3.2.27]
    K22754 RNF213; E3 ubiquitin-protein ligase RNF213 [EC:2.3.2.27]
    K25174 RNF220; E3 ubiquitin-protein ligase RNF220 [EC:2.3.2.27]
    K22379 RNFT1; E3 ubiquitin-protein ligase RNFT1 [EC:2.3.2.27]
    K28516 RNFT2; E3 ubiquitin-protein ligase RNFT2
    K11984 SART1, HAF, SNU66; U4/U6.U5 tri-snRNP-associated protein 1
    K15710 SHPRH; E3 ubiquitin-protein ligase SHPRH [EC:5.6.2.- 2.3.2.27]
    K12171 SH3RF, POSH; E3 ubiquitin-protein ligase SH3RF [EC:2.3.2.27]
    K15711 SMARCA3, HLTF; SWI/SNF-related matrix-associated actin-dependent regulator of chromatin subfamily A3 [EC:5.6.2. 2.3.2.27]
    K10601 SYVN1, HRD1; E3 ubiquitin-protein ligase synoviolin [EC:2.3.2.27]
    K22380 TMEM129; E3 ubiquitin-protein ligase TM129 [EC:2.3.2.27]
    K10631 TOPORS; E3 ubiquitin-protein ligase Topors [EC:2.3.2.27]
    K11985 TRAIP, TRIP; TRAF-interacting protein [EC:2.3.2.27]
    K15712 TTC3; E3 ubiquitin-protein ligase TTC3 [EC:2.3.2.27]
    K10638 UHRF1, NP95; E3 ubiquitin-protein ligase UHRF1 [EC:2.3.2.27]
    K15713 UHRF2, NIRF; E3 ubiquitin-protein ligase UHRF2 [EC:2.3.2.27]
    K23047 UNKL; E3 ubiquitin-protein ligase UNKL [EC:2.3.2.27]
    K22381 ZNF598; E3 ubiquitin-protein ligase ZNF598 [EC:2.3.2.27]
    K15714 ZNF645; E3 ubiquitin-protein ligase ZNF645 [EC:2.3.2.27]
    K25175 ZFP91; E3 ubiquitin-protein ligase ZFP91 [EC:2.3.2.27]
    K10694 ZNRF1_2; E3 ubiquitin-protein ligase ZNRF1/2 [EC:2.3.2.27]
    K16273 ZNRF3; E3 ubiquitin-protein ligase ZNRF3 [EC:2.3.2.27]
    K15715 ZNRF4; E3 ubiquitin-protein ligase ZNRF4 [EC:2.3.2.27]
    K15716 ZSWIM2; E3 ubiquitin-protein ligase ZSWIM2 [EC:2.3.2.27]
    K16274 AIP2; E3 ubiquitin-protein ligase AIP2 [EC:2.3.2.27]
    K16275 BAH, NLA; E3 ubiquitin-protein ligase BAH [EC:2.3.2.27]
    K19045 BB; E3 ubiquitin-protein ligase BIG BROTHER and related proteins [EC:2.3.2.27]
    K16276 K16276, BTS; zinc finger protein-like protein
    K19042 BOI; E3 ubiquitin-protein ligase BOI and related proteins [EC:2.3.2.27]
    K16277 DRIP; E3 ubiquitin-protein ligase DRIP [EC:2.3.2.27]
    K16278 HOS1; E3 ubiquitin-protein ligase HOS1 [EC:2.3.2.27]
    K16279 KEG; E3 ubiquitin-protein ligase KEG [EC:2.7.11.1 2.3.2.27]
    K16280 RGLG; E3 ubiquitin-protein ligase RGLG [EC:2.3.2.27]
    K16281 RHA1; RING-H2 zinc finger protein RHA1
    K16282 RHA2; E3 ubiquitin-protein ligase RHA2 [EC:2.3.2.27]
    K19043 RHF; E3 ubiquitin-protein ligase RHF [EC:2.3.2.27]
    K16283 SDIR1; E3 ubiquitin-protein ligase SDIR1 [EC:2.3.2.27]
    K16284 SIS3; E3 ubiquitin-protein ligase SIS3 [EC:2.3.2.27]
    K19044 XBAT32_33; E3 ubiquitin-protein ligase XBAT32/33 [EC:2.3.2.27]
    K16285 XERICO; RING/U-box domain-containing protein [EC:2.3.2.27]
    K16286 EL5; E3 ubiquitin-protein ligase EL5 [EC:2.3.2.27]
    K23788 TUL1, FLY1_2; transmembrane E3 ubiquitin-protein ligase [EC:2.3.2.27]
    K25840 AIRP2; E3 ubiquitin-protein ligase AIRP2 [EC:2.3.2.27]
    K27504 LOG2; E3 ubiquitin-protein ligase LOG2 [EC:2.3.2.27]
    K23787 DMA1_2; E3 ubiquitin-protein ligase DMA1/2 [EC:2.3.2.27]
Atypical E3
  K22155 JADE2; E3 ubiquitin-protein ligase Jade-2 [EC:2.3.2.27]
  K22401 E4F1; transcription factor E4F1 / E3 ubiquitin-protein ligase [EC:2.3.2.27]
  K22817 NSMCE1, NSE1; non-structural maintenance of chromosomes element 1 [EC:2.3.2.27]
  K22383 IRF2BP; interferon regulatory factor 2-binding protein
UBL E3 ligases
  K03868 RBX1, ROC1; E3 ubiquitin-protein ligase RBX1 [EC:2.3.2.32]
  K10631 TOPORS; E3 ubiquitin-protein ligase Topors [EC:2.3.2.27]
  K12172 RANBP2, NUP358; E3 SUMO-protein ligase RanBP2 [EC:2.3.2.-]
  K04706 PIAS1; E3 SUMO-protein ligase PIAS1 [EC:2.3.2.-]
  K16063 PIAS2; E3 SUMO-protein ligase PIAS2 [EC:2.3.2.-]
  K16064 PIAS3; E3 SUMO-protein ligase PIAS3 [EC:2.3.2.-]
  K16065 PIAS4; E3 SUMO-protein ligase PIAS4 [EC:2.3.2.27]
  K10054 PML, TRIM19; E3 SUMO-protein ligase PML [EC:2.3.2.-]
  K11452 CBX4, PC2; E3 SUMO-protein ligase CBX4 [EC:2.3.2.-]
  K22756 NSMCE2, NSE2; E3 SUMO-protein ligase NSE2 [EC:2.3.2.-]
  K25662 RNF212; E3 SUMO-protein ligase RNF212 [EC:2.3.2.-]
  K24637 ZBED1; zinc finger BED domain-containing protein 1 (E3 SUMO-protein ligase ZBED1) [EC:2.3.2.-]
  K25176 ZNF451; E3 SUMO-protein ligase ZNF451 [EC:2.3.2.-]
  K22372 HERC5_6; E3 ISG15--protein ligase [EC:2.3.2.-]
  K22755 UFL1; E3 UFM1-protein ligase 1 [EC:2.3.2.-]
  K17822 DCUN1D1_2; DCN1-like protein 1/2
  K17823 DCUN1D3; DCN1-like protein 3
  K17824 DCUN1D4_5; DCN1-like protein 4/5
Multi subunit type E3
  SCF complex
    Ring finger protein
      K03868 RBX1, ROC1; E3 ubiquitin-protein ligase RBX1 [EC:2.3.2.32]
    Cullin
      K03347 CUL1, CDC53; cullin 1
    Adaptor protein
      K03094 SKP1, CBF3D; S-phase kinase-associated protein 1
    Target recognizing subunit (F-box)
      K03362 FBXW1_11, BTRC, beta-TRCP; F-box and WD-40 domain protein 1/11
      K10261 FBXW2, MD6; F-box and WD-40 domain protein 2
      K10262 FBXW4, SHFM3; F-box and WD-40 domain protein 4
      K10263 FBXW5; F-box and WD-40 domain protein 5
      K10260 FBXW7, SEL10; F-box and WD-40 domain protein 7
      K10264 FBXW8; F-box and WD-40 domain protein 8
      K10265 FBXW9; F-box and WD-40 domain protein 9
      K10266 FBXW10; F-box and WD-40 domain protein 10
      K10267 FBXW12S; F-box and WD-40 domain protein 12/13/14/15/16/17/19
      K10259 MET30; F-box and WD-40 domain protein MET30
      K03361 CDC4; F-box and WD-40 domain protein CDC4
      K03875 SKP2, FBXL1; F-box and leucine-rich repeat protein 1 (S-phase kinase-associated protein 2)
      K10268 FBXL2_20; F-box and leucine-rich repeat protein 2/20
      K10269 FBXL3; F-box and leucine-rich repeat protein 3
      K10270 FBXL4; F-box and leucine-rich repeat protein 4
      K10271 FBXL5; F-box and leucine-rich repeat protein 5
      K10272 FBXL6; F-box and leucine-rich repeat protein 6
      K10273 FBXL7; F-box and leucine-rich repeat protein 7
      K10274 FBXL8; F-box and leucine-rich repeat protein 8
      K10275 FBXL9, LRRC29; F-box and leucine-rich repeat protein 9
      K10276 FBXL10_11, KDM2; F-box and leucine-rich repeat protein 10/11 [EC:1.14.11.27]
      K10278 FBXL12; F-box and leucine-rich repeat protein 12
      K10279 FBXL13, DRC6; dynein regulatory complex subunit 6
      K10280 FBXL14; F-box and leucine-rich repeat protein 14
      K10281 FBXL15; F-box and leucine-rich repeat protein 15
      K10282 FBXL16; F-box and leucine-rich repeat protein 16
      K10283 FBXL17; F-box and leucine-rich repeat protein 17
      K10284 FBXL18; F-box and leucine-rich repeat protein 18
      K10285 FBXL19; F-box and leucine-rich repeat protein 19
      K10287 FBXL21; F-box and leucine-rich repeat protein 21
      K10288 FBXL22; F-box and leucine-rich repeat protein 22
      K13463 COI-1; coronatine-insensitive protein 1
      K27701 MAX2; F-box protein MAX2
      K14515 EBF1_2; EIN3-binding F-box protein
      K14485 TIR1; transport inhibitor response 1
      K03360 GRR1; F-box and leucine-rich repeat protein GRR1
      K15068 DIA2, POF3; protein DIA2
      K15069 POF3; F-box/TPR repeat protein Pof3
      K10289 CCNF, FBXO1; F-box protein 1 (cyclin F)

Name of this hierarchy: Ubiquitin System
KEGG BRITE hierarchy ko04121
